Organism: Clostridium perfringens (strain 13 / Type A)

Sub-pathway: D-glyceraldehyde 3-phosphate and glycerone phosphate from D-tagatose 6-phosphate
Step 1 of 2: Tagatose-6-phosphate kinase, gene lacC (CPE0328), UniProt Q8XNK5, EC 2.7.1.144
  D-tagatofuranose 6-phosphate + ATP = D-tagatofuranose 1,6-bisphosphate + ADP + H(+) [RHEA:12420]
  Evidence for the pathway: by sequence model

Pathway: D-tagatose 6-phosphate degradation (carbohydrate metabolism) in Clostridium perfringens (strain 13 / Type A).
